RHEA:57048: cytidine(32) in tRNA + S-sulfanyl-L-cysteinyl-[cysteine desulfurase] + AH2 + ATP = 2-thiocytidine(32) in tRNA + L-cysteinyl-[cysteine desulfurase] + A + AMP + diphosphate + H(+) (part 2 of 2)

- Idiomarina loihiensis (strain ATCC BAA-735 / DSM 15497 / L2-TR): ttcA, tRNA-cytidine(32) 2-sulfurtransferase (Q5QZ01; physiological direction left-to-right; by sequence model)
- Janthinobacterium sp. (strain Marseille) (Minibacterium massiliensis): ttcA, tRNA-cytidine(32) 2-sulfurtransferase (A6T3N1; physiological direction left-to-right; by sequence model)
- Klebsiella pneumoniae subsp. pneumoniae (strain ATCC 700721 / MGH 78578): ttcA, tRNA-cytidine(32) 2-sulfurtransferase (A6T886; physiological direction left-to-right; by sequence model)
- Klebsiella variicola (strain 342) (Klebsiella pneumoniae): ttcA, tRNA-cytidine(32) 2-sulfurtransferase (B5XRN3; physiological direction left-to-right; by sequence model)
- Legionella pneumophila (strain Corby): ttcA, tRNA-cytidine(32) 2-sulfurtransferase (A5IGL1; physiological direction left-to-right; by sequence model)
- Legionella pneumophila (strain Lens): ttcA, tRNA-cytidine(32) 2-sulfurtransferase (Q5WYK1; physiological direction left-to-right; by sequence model)
- Legionella pneumophila (strain Paris): ttcA, tRNA-cytidine(32) 2-sulfurtransferase (Q5X752; physiological direction left-to-right; by sequence model)
- Legionella pneumophila subsp. pneumophila (strain Philadelphia 1 / ATCC 33152 / DSM 7513): ttcA, tRNA-cytidine(32) 2-sulfurtransferase (Q5ZXN3; physiological direction left-to-right; by sequence model)
- Leptothrix cholodnii (strain ATCC 51168 / LMG 8142 / SP-6) (Leptothrix discophora (strain SP-6)): ttcA, tRNA-cytidine(32) 2-sulfurtransferase (B1Y629; physiological direction left-to-right; by sequence model)
- Mannheimia succiniciproducens (strain KCTC 0769BP / MBEL55E): ttcA, tRNA-cytidine(32) 2-sulfurtransferase (Q65TL6; physiological direction left-to-right; by sequence model)
- Marinobacter nauticus (strain ATCC 700491 / DSM 11845 / VT8) (Marinobacter aquaeolei): ttcA, tRNA-cytidine(32) 2-sulfurtransferase (A1U1K6; physiological direction left-to-right; by sequence model)
- Marinomonas sp. (strain MWYL1): ttcA, tRNA-cytidine(32) 2-sulfurtransferase (A6VXH3; physiological direction left-to-right; by sequence model)
- Mesorhizobium japonicum (strain LMG 29417 / CECT 9101 / MAFF 303099) (Mesorhizobium loti (strain MAFF 303099)): ttcA, tRNA-cytidine(32) 2-sulfurtransferase (Q98NP4; physiological direction left-to-right; by sequence model)
- Methylibium petroleiphilum (strain ATCC BAA-1232 / LMG 22953 / PM1): ttcA, tRNA-cytidine(32) 2-sulfurtransferase (A2SD77; physiological direction left-to-right; by sequence model)
- Methylobacillus flagellatus (strain ATCC 51484 / DSM 6875 / VKM B-1610 / KT): ttcA, tRNA-cytidine(32) 2-sulfurtransferase (Q1H4T8; physiological direction left-to-right; by sequence model)
- Methylococcus capsulatus (strain ATCC 33009 / NCIMB 11132 / Bath): ttcA, tRNA-cytidine(32) 2-sulfurtransferase (Q603C7; physiological direction left-to-right; by sequence model)
- Myxococcus xanthus (strain DK1622): ttcA, tRNA-cytidine(32) 2-sulfurtransferase (Q1CZQ8; physiological direction left-to-right; by sequence model)
- Neisseria gonorrhoeae (strain ATCC 700825 / FA 1090): ttcA, tRNA-cytidine(32) 2-sulfurtransferase (Q5F956; physiological direction left-to-right; by sequence model)
- Neisseria gonorrhoeae (strain NCCP11945): ttcA, tRNA-cytidine(32) 2-sulfurtransferase (B4RMM2; physiological direction left-to-right; by sequence model)
- Neisseria meningitidis serogroup A / serotype 4A (strain DSM 15465 / Z2491): ttcA, tRNA-cytidine(32) 2-sulfurtransferase (A1IS67; physiological direction left-to-right; by sequence model)
- Neisseria meningitidis serogroup B (strain ATCC BAA-335 / MC58): ttcA, tRNA-cytidine(32) 2-sulfurtransferase (Q9JZJ6; physiological direction left-to-right; by sequence model)
- Neisseria meningitidis serogroup C (strain 053442): ttcA, tRNA-cytidine(32) 2-sulfurtransferase (A9LZH0; physiological direction left-to-right; by sequence model)
- Neisseria meningitidis serogroup C / serotype 2a (strain ATCC 700532 / DSM 15464 / FAM18): ttcA, tRNA-cytidine(32) 2-sulfurtransferase (A1KU93; physiological direction left-to-right; by sequence model)
- Nitrosococcus oceani (strain ATCC 19707 / BCRC 17464 / JCM 30415 / NCIMB 11848 / C-107): ttcA, tRNA-cytidine(32) 2-sulfurtransferase (Q3JAS2; physiological direction left-to-right; by sequence model)
- Nitrosomonas europaea (strain ATCC 19718 / CIP 103999 / KCTC 2705 / NBRC 14298): ttcA, tRNA-cytidine(32) 2-sulfurtransferase (Q82UJ4; physiological direction left-to-right; by sequence model)
- Nitrosomonas eutropha (strain DSM 101675 / C91 / Nm57): ttcA, tRNA-cytidine(32) 2-sulfurtransferase (Q0AI06; physiological direction left-to-right; by sequence model)
- Nitrosospira multiformis (strain ATCC 25196 / NCIMB 11849 / C 71): ttcA, tRNA-cytidine(32) 2-sulfurtransferase (Q2YBQ4; physiological direction left-to-right; by sequence model)
- Paraburkholderia phymatum (strain DSM 17167 / CIP 108236 / LMG 21445 / STM815) (Burkholderia phymatum): ttcA, tRNA-cytidine(32) 2-sulfurtransferase (B2JIL8; physiological direction left-to-right; by sequence model)
- Paraburkholderia phytofirmans (strain DSM 17436 / LMG 22146 / PsJN) (Burkholderia phytofirmans): ttcA, tRNA-cytidine(32) 2-sulfurtransferase (B2T6U6; physiological direction left-to-right; by sequence model)
- Paraburkholderia xenovorans (strain LB400): ttcA, tRNA-cytidine(32) 2-sulfurtransferase (Q13T64; physiological direction left-to-right; by sequence model)
- Paracidovorax citrulli (strain AAC00-1) (Acidovorax citrulli): ttcA, tRNA-cytidine(32) 2-sulfurtransferase (A1TUY3; physiological direction left-to-right; by sequence model)
- Paracoccus denitrificans (strain Pd 1222): ttcA, tRNA-cytidine(32) 2-sulfurtransferase (A1B0E2; physiological direction left-to-right; by sequence model)
- Pasteurella multocida (strain Pm70): ttcA, tRNA-cytidine(32) 2-sulfurtransferase (Q9CN39; physiological direction left-to-right; by sequence model)
- Pectobacterium atrosepticum (strain SCRI 1043 / ATCC BAA-672) (Erwinia carotovora subsp. atroseptica): ttcA, tRNA-cytidine(32) 2-sulfurtransferase (Q6D5P6; physiological direction left-to-right; by sequence model)
- Pectobacterium carotovorum subsp. carotovorum (strain PC1): ttcA, tRNA-cytidine(32) 2-sulfurtransferase (C6DJ78; physiological direction left-to-right; by sequence model)
- Pelobacter propionicus (strain DSM 2379 / NBRC 103807 / OttBd1): ttcA, tRNA-cytidine(32) 2-sulfurtransferase (A1AUS1; physiological direction left-to-right; by sequence model)
- Photobacterium profundum (strain SS9): ttcA, tRNA-cytidine(32) 2-sulfurtransferase (Q6LR31; physiological direction left-to-right; by sequence model)
- Photorhabdus laumondii subsp. laumondii (strain DSM 15139 / CIP 105565 / TT01) (Photorhabdus luminescens subsp. laumondii): ttcA, tRNA-cytidine(32) 2-sulfurtransferase (Q7N3Y7; physiological direction left-to-right; by sequence model)
- Polaromonas naphthalenivorans (strain CJ2): ttcA, tRNA-cytidine(32) 2-sulfurtransferase (A1VJK9; physiological direction left-to-right; by sequence model)
- Polaromonas sp. (strain JS666 / ATCC BAA-500): ttcA, tRNA-cytidine(32) 2-sulfurtransferase (Q124R0; physiological direction left-to-right; by sequence model)
- Polynucleobacter asymbioticus (strain DSM 18221 / CIP 109841 / QLW-P1DMWA-1) (Polynucleobacter necessarius subsp. asymbioticus): ttcA, tRNA-cytidine(32) 2-sulfurtransferase (A4T0E0; physiological direction left-to-right; by sequence model)
- Polynucleobacter necessarius subsp. necessarius (strain STIR1): ttcA, tRNA-cytidine(32) 2-sulfurtransferase (B1XSG8; physiological direction left-to-right; by sequence model)
- Pseudoalteromonas atlantica (strain T6c / ATCC BAA-1087): ttcA, tRNA-cytidine(32) 2-sulfurtransferase (Q15U56; physiological direction left-to-right; by sequence model)
- Pseudoalteromonas translucida (strain TAC 125): ttcA, tRNA-cytidine(32) 2-sulfurtransferase (Q3IHG8; physiological direction left-to-right; by sequence model)
- Pseudomonas aeruginosa (strain ATCC 15692 / DSM 22644 / CIP 104116 / JCM 14847 / LMG 12228 / 1C / PRS 101 / PAO1): ttcA, tRNA-cytidine(32) 2-sulfurtransferase (Q9I4E6; physiological direction left-to-right; by sequence model)
- Pseudomonas aeruginosa (strain LESB58): ttcA, tRNA-cytidine(32) 2-sulfurtransferase (B7UWY4; physiological direction left-to-right; by sequence model)
- Pseudomonas aeruginosa (strain UCBPP-PA14): ttcA, tRNA-cytidine(32) 2-sulfurtransferase (Q02J28; physiological direction left-to-right; by sequence model)
- Pseudomonas entomophila (strain DSM 28517 / CCUG 61470 / CECT 7985 / L48): ttcA, tRNA-cytidine(32) 2-sulfurtransferase (Q1IDN2; physiological direction left-to-right; by sequence model)
- Pseudomonas fluorescens (strain ATCC BAA-477 / NRRL B-23932 / Pf-5): ttcA, tRNA-cytidine(32) 2-sulfurtransferase (Q4K882; physiological direction left-to-right; by sequence model)
- Pseudomonas fluorescens (strain Pf0-1): ttcA, tRNA-cytidine(32) 2-sulfurtransferase (Q3K8D5; physiological direction left-to-right; by sequence model)
- Pseudomonas fluorescens (strain SBW25): ttcA, tRNA-cytidine(32) 2-sulfurtransferase (C3JY43; physiological direction left-to-right; by sequence model)
- Pseudomonas paraeruginosa (strain DSM 24068 / PA7) (Pseudomonas aeruginosa (strain PA7)): ttcA, tRNA-cytidine(32) 2-sulfurtransferase (A6V906; physiological direction left-to-right; by sequence model)
- Pseudomonas putida (strain ATCC 47054 / DSM 6125 / CFBP 8728 / NCIMB 11950 / KT2440): ttcA, tRNA-cytidine(32) 2-sulfurtransferase (Q88MD2; physiological direction left-to-right; by sequence model)
- Pseudomonas putida (strain ATCC 700007 / DSM 6899 / JCM 31910 / BCRC 17059 / LMG 24140 / F1): ttcA, tRNA-cytidine(32) 2-sulfurtransferase (A5W7U0; physiological direction left-to-right; by sequence model)
- Pseudomonas putida (strain GB-1): ttcA, tRNA-cytidine(32) 2-sulfurtransferase (B0KT32; physiological direction left-to-right; by sequence model)
- Pseudomonas putida (strain W619): ttcA, tRNA-cytidine(32) 2-sulfurtransferase (B1J1K3; physiological direction left-to-right; by sequence model)
- Pseudomonas savastanoi pv. phaseolicola (strain 1448A / Race 6) (Pseudomonas syringae pv. phaseolicola (strain 1448A / Race 6)): ttcA, tRNA-cytidine(32) 2-sulfurtransferase (Q48FG8; physiological direction left-to-right; by sequence model)
- Pseudomonas syringae pv. syringae (strain B728a): ttcA, tRNA-cytidine(32) 2-sulfurtransferase (Q4ZQ35; physiological direction left-to-right; by sequence model)
- Pseudomonas syringae pv. tomato (strain ATCC BAA-871 / DC3000): ttcA, tRNA-cytidine(32) 2-sulfurtransferase (Q885Z7; physiological direction left-to-right; by sequence model)
- Psychrobacter arcticus (strain DSM 17307 / VKM B-2377 / 273-4): ttcA, tRNA-cytidine(32) 2-sulfurtransferase (Q4FTN3; physiological direction left-to-right; by sequence model)
- Psychrobacter cryohalolentis (strain ATCC BAA-1226 / DSM 17306 / VKM B-2378 / K5): ttcA, tRNA-cytidine(32) 2-sulfurtransferase (Q1QCP2; physiological direction left-to-right; by sequence model)
- Psychrobacter sp. (strain PRwf-1): ttcA, tRNA-cytidine(32) 2-sulfurtransferase (A5WG99; physiological direction left-to-right; by sequence model)
- Psychromonas ingrahamii (strain DSM 17664 / CCUG 51855 / 37): ttcA, tRNA-cytidine(32) 2-sulfurtransferase (A1SWS4; physiological direction left-to-right; by sequence model)
- Ralstonia nicotianae (strain ATCC BAA-1114 / GMI1000) (Ralstonia solanacearum): ttcA, tRNA-cytidine(32) 2-sulfurtransferase (Q8Y306; physiological direction left-to-right; by sequence model)
- Ralstonia pickettii (strain 12J): ttcA, tRNA-cytidine(32) 2-sulfurtransferase (B2UD46; physiological direction left-to-right; by sequence model)
- Rhizobium etli (strain ATCC 51251 / DSM 11541 / JCM 21823 / NBRC 15573 / CFN 42): ttcA, tRNA-cytidine(32) 2-sulfurtransferase (Q2K7U6; physiological direction left-to-right; by sequence model)
- Rhizobium johnstonii (strain DSM 114642 / LMG 32736 / 3841) (Rhizobium leguminosarum bv. viciae): ttcA, tRNA-cytidine(32) 2-sulfurtransferase (Q1MG13; physiological direction left-to-right; by sequence model)
- Rhizobium meliloti (strain 1021) (Ensifer meliloti) (Sinorhizobium meliloti): ttcA, tRNA-cytidine(32) 2-sulfurtransferase (Q92PH1; physiological direction left-to-right; by sequence model)
- Roseobacter denitrificans (strain ATCC 33942 / OCh 114) (Erythrobacter sp. (strain OCh 114)) (Roseobacter denitrificans): ttcA, tRNA-cytidine(32) 2-sulfurtransferase (Q16A99; physiological direction left-to-right; by sequence model)
- Ruegeria pomeroyi (strain ATCC 700808 / DSM 15171 / DSS-3) (Silicibacter pomeroyi): ttcA, tRNA-cytidine(32) 2-sulfurtransferase (Q5LW09; physiological direction left-to-right; by sequence model)
- Ruegeria sp. (strain TM1040) (Silicibacter sp.): ttcA, tRNA-cytidine(32) 2-sulfurtransferase (Q1GJX4; physiological direction left-to-right; by sequence model)
- Saccharophagus degradans (strain 2-40 / ATCC 43961 / DSM 17024): ttcA, tRNA-cytidine(32) 2-sulfurtransferase (Q21IJ4; physiological direction left-to-right; by sequence model)
- Salmonella agona (strain SL483): ttcA, tRNA-cytidine(32) 2-sulfurtransferase (B5F5C0; physiological direction left-to-right; by sequence model)
- Salmonella arizonae (strain ATCC BAA-731 / CDC346-86 / RSK2980): ttcA, tRNA-cytidine(32) 2-sulfurtransferase (A9MQT5; physiological direction left-to-right; by sequence model)
- Salmonella choleraesuis (strain SC-B67): ttcA, tRNA-cytidine(32) 2-sulfurtransferase (Q57P06; physiological direction left-to-right; by sequence model)
- Salmonella dublin (strain CT_02021853): ttcA, tRNA-cytidine(32) 2-sulfurtransferase (B5FUP1; physiological direction left-to-right; by sequence model)
- Salmonella enteritidis PT4 (strain P125109): ttcA, tRNA-cytidine(32) 2-sulfurtransferase (B5R4D8; physiological direction left-to-right; by sequence model)
- Salmonella gallinarum (strain 287/91 / NCTC 13346): ttcA, tRNA-cytidine(32) 2-sulfurtransferase (B5RA25; physiological direction left-to-right; by sequence model)
- Salmonella heidelberg (strain SL476): ttcA, tRNA-cytidine(32) 2-sulfurtransferase (B4TIS7; physiological direction left-to-right; by sequence model)
- Salmonella newport (strain SL254): ttcA, tRNA-cytidine(32) 2-sulfurtransferase (B4T6P5; physiological direction left-to-right; by sequence model)
- Salmonella paratyphi A (strain AKU_12601): ttcA, tRNA-cytidine(32) 2-sulfurtransferase (B5BJ71; physiological direction left-to-right; by sequence model)
- Salmonella paratyphi A (strain ATCC 9150 / SARB42): ttcA, tRNA-cytidine(32) 2-sulfurtransferase (Q5PHS1; physiological direction left-to-right; by sequence model)
- Salmonella paratyphi B (strain ATCC BAA-1250 / SPB7): ttcA, tRNA-cytidine(32) 2-sulfurtransferase (A9MXN4; physiological direction left-to-right; by sequence model)
- Salmonella paratyphi C (strain RKS4594): ttcA, tRNA-cytidine(32) 2-sulfurtransferase (C0Q3V6; physiological direction left-to-right; by sequence model)
- Salmonella schwarzengrund (strain CVM19633): ttcA, tRNA-cytidine(32) 2-sulfurtransferase (B4TWA6; physiological direction left-to-right; by sequence model)
- Salmonella typhi: ttcA, tRNA-cytidine(32) 2-sulfurtransferase (Q8Z783; physiological direction left-to-right; by sequence model)
- Salmonella typhimurium (strain LT2 / SGSC1412 / ATCC 700720): ttcA, tRNA-cytidine(32) 2-sulfurtransferase (Q8ZP88; physiological direction left-to-right; curator inference; PMID:14729701)
- Serratia proteamaculans (strain 568): ttcA, tRNA-cytidine(32) 2-sulfurtransferase (A8GF18; physiological direction left-to-right; by sequence model)
- Shewanella amazonensis (strain ATCC BAA-1098 / SB2B): ttcA, tRNA-cytidine(32) 2-sulfurtransferase (A1S6K0; physiological direction left-to-right; by sequence model)
- Shewanella baltica (strain OS155 / ATCC BAA-1091): ttcA1, tRNA-cytidine(32) 2-sulfurtransferase (A3D4P4; physiological direction left-to-right; by sequence model)
- Shewanella baltica (strain OS185): ttcA, tRNA-cytidine(32) 2-sulfurtransferase (A6WNB3; physiological direction left-to-right; by sequence model)
- Shewanella baltica (strain OS195): ttcA, tRNA-cytidine(32) 2-sulfurtransferase (A9L1D4; physiological direction left-to-right; by sequence model)
- Shewanella denitrificans (strain OS217 / ATCC BAA-1090 / DSM 15013): ttcA, tRNA-cytidine(32) 2-sulfurtransferase (Q12N51; physiological direction left-to-right; by sequence model)
- Shewanella frigidimarina (strain NCIMB 400): ttcA, tRNA-cytidine(32) 2-sulfurtransferase (Q082E9; physiological direction left-to-right; by sequence model)
- Shewanella halifaxensis (strain HAW-EB4): ttcA, tRNA-cytidine(32) 2-sulfurtransferase (B0TUN8; physiological direction left-to-right; by sequence model)
- Shewanella loihica (strain ATCC BAA-1088 / PV-4): ttcA, tRNA-cytidine(32) 2-sulfurtransferase (A3QEG3; physiological direction left-to-right; by sequence model)
- Shewanella oneidensis (strain ATCC 700550 / JCM 31522 / CIP 106686 / LMG 19005 / NCIMB 14063 / MR-1): ttcA, tRNA-cytidine(32) 2-sulfurtransferase (Q8EEM4; physiological direction left-to-right; by sequence model)
- Shewanella pealeana (strain ATCC 700345 / ANG-SQ1): ttcA, tRNA-cytidine(32) 2-sulfurtransferase (A8H4Q7; physiological direction left-to-right; by sequence model)
- Shewanella putrefaciens (strain CN-32 / ATCC BAA-453): ttcA, tRNA-cytidine(32) 2-sulfurtransferase (A4Y6T9; physiological direction left-to-right; by sequence model)
- Shewanella sediminis (strain HAW-EB3): ttcA, tRNA-cytidine(32) 2-sulfurtransferase (A8FVF7; physiological direction left-to-right; by sequence model)
- Shewanella sp. (strain ANA-3): ttcA, tRNA-cytidine(32) 2-sulfurtransferase (A0KX28; physiological direction left-to-right; by sequence model)
- Shewanella sp. (strain MR-4): ttcA, tRNA-cytidine(32) 2-sulfurtransferase (Q0HIM8; physiological direction left-to-right; by sequence model)
- Shewanella sp. (strain MR-7): ttcA, tRNA-cytidine(32) 2-sulfurtransferase (Q0HVA7; physiological direction left-to-right; by sequence model)
- Shewanella sp. (strain W3-18-1): ttcA, tRNA-cytidine(32) 2-sulfurtransferase (A1RJP0; physiological direction left-to-right; by sequence model)
- Shewanella woodyi (strain ATCC 51908 / MS32): ttcA, tRNA-cytidine(32) 2-sulfurtransferase (B1KFY6; physiological direction left-to-right; by sequence model)
- Shigella boydii serotype 18 (strain CDC 3083-94 / BS512): ttcA, tRNA-cytidine(32) 2-sulfurtransferase (B2U0Z1; physiological direction left-to-right; by sequence model)
- Shigella boydii serotype 4 (strain Sb227): ttcA, tRNA-cytidine(32) 2-sulfurtransferase (Q320D9; physiological direction left-to-right; by sequence model)
- Shigella dysenteriae serotype 1 (strain Sd197): ttcA, tRNA-cytidine(32) 2-sulfurtransferase (Q32GI6; physiological direction left-to-right; by sequence model)
- Shigella flexneri: ttcA, tRNA-cytidine(32) 2-sulfurtransferase (Q83KS7; physiological direction left-to-right; by sequence model)
- Shigella flexneri serotype 5b (strain 8401): ttcA, tRNA-cytidine(32) 2-sulfurtransferase (Q0T3Z1; physiological direction left-to-right; by sequence model)
- Shigella sonnei (strain Ss046): ttcA, tRNA-cytidine(32) 2-sulfurtransferase (Q3Z194; physiological direction left-to-right; by sequence model)
- Sinorhizobium fredii (strain NBRC 101917 / NGR234): ttcA, tRNA-cytidine(32) 2-sulfurtransferase (C3MD80; physiological direction left-to-right; by sequence model)
- Sinorhizobium medicae (strain WSM419) (Ensifer medicae): ttcA, tRNA-cytidine(32) 2-sulfurtransferase (A6U9M6; physiological direction left-to-right; by sequence model)
- Sodalis glossinidius (strain morsitans): ttcA, tRNA-cytidine(32) 2-sulfurtransferase (Q2NSV5; physiological direction left-to-right; by sequence model)
- Sorangium cellulosum (strain So ce56) (Polyangium cellulosum (strain So ce56)): ttcA, tRNA-cytidine(32) 2-sulfurtransferase (A9G6U6; physiological direction left-to-right; by sequence model)
- Stenotrophomonas maltophilia (strain K279a): ttcA, tRNA-cytidine(32) 2-sulfurtransferase (B2FU61; physiological direction left-to-right; by sequence model)
- Stenotrophomonas maltophilia (strain R551-3): ttcA, tRNA-cytidine(32) 2-sulfurtransferase (B4SRP3; physiological direction left-to-right; by sequence model)
- Stutzerimonas stutzeri (strain A1501) (Pseudomonas stutzeri): ttcA, tRNA-cytidine(32) 2-sulfurtransferase (A4VJ19; physiological direction left-to-right; by sequence model)
- Syntrophotalea carbinolica (strain DSM 2380 / NBRC 103641 / GraBd1) (Pelobacter carbinolicus): ttcA, tRNA-cytidine(32) 2-sulfurtransferase (Q3A6S7; physiological direction left-to-right; by sequence model)
- Teredinibacter turnerae (strain ATCC 39867 / T7901): ttcA, tRNA-cytidine(32) 2-sulfurtransferase (C5BRQ7; physiological direction left-to-right; by sequence model)
- Tolumonas auensis (strain DSM 9187 / NBRC 110442 / TA 4): ttcA, tRNA-cytidine(32) 2-sulfurtransferase (C4L8F7; physiological direction left-to-right; by sequence model)
- Variovorax paradoxus (strain S110): ttcA, tRNA-cytidine(32) 2-sulfurtransferase (C5CNK9; physiological direction left-to-right; by sequence model)
- Verminephrobacter eiseniae (strain EF01-2): ttcA, tRNA-cytidine(32) 2-sulfurtransferase (A1WHW6; physiological direction left-to-right; by sequence model)
- Vibrio campbellii (strain ATCC BAA-1116): ttcA, tRNA-cytidine(32) 2-sulfurtransferase (A7N0R3; physiological direction left-to-right; by sequence model)
- Vibrio cholerae serotype O1 (strain ATCC 39315 / El Tor Inaba N16961): ttcA, tRNA-cytidine(32) 2-sulfurtransferase (Q9KS29; physiological direction left-to-right; by sequence model)
- Vibrio cholerae serotype O1 (strain ATCC 39541 / Classical Ogawa 395 / O395): ttcA, tRNA-cytidine(32) 2-sulfurtransferase (A5F888; physiological direction left-to-right; by sequence model)
- Vibrio cholerae serotype O1 (strain M66-2): ttcA, tRNA-cytidine(32) 2-sulfurtransferase (C3LMC8; physiological direction left-to-right; by sequence model)
- Vibrio parahaemolyticus serotype O3:K6 (strain RIMD 2210633): ttcA, tRNA-cytidine(32) 2-sulfurtransferase (Q87PG9; physiological direction left-to-right; by sequence model)
- Vibrio vulnificus (strain CMCP6): ttcA, tRNA-cytidine(32) 2-sulfurtransferase (Q8D9J0; physiological direction left-to-right; by sequence model)
- Vibrio vulnificus (strain YJ016): ttcA, tRNA-cytidine(32) 2-sulfurtransferase (Q7MKU7; physiological direction left-to-right; by sequence model)
- Xanthomonas campestris pv. campestris (strain 8004): ttcA, tRNA-cytidine(32) 2-sulfurtransferase (Q4UNZ5; physiological direction left-to-right; by sequence model)
- Xanthomonas campestris pv. campestris (strain ATCC 33913 / DSM 3586 / NCPPB 528 / LMG 568 / P 25): ttcA, tRNA-cytidine(32) 2-sulfurtransferase (Q8P3H2; physiological direction left-to-right; by sequence model)
- Xanthomonas campestris pv. campestris (strain B100): ttcA, tRNA-cytidine(32) 2-sulfurtransferase (B0RYY8; physiological direction left-to-right; by sequence model)
- Xanthomonas citri pv. citri (strain 306): ttcA, tRNA-cytidine(32) 2-sulfurtransferase (Q8PEW6; physiological direction left-to-right; by sequence model)
- Xanthomonas euvesicatoria pv. vesicatoria (strain 85-10) (Xanthomonas campestris pv. vesicatoria): ttcA, tRNA-cytidine(32) 2-sulfurtransferase (Q3BMF4; physiological direction left-to-right; by sequence model)
- Xanthomonas oryzae pv. oryzae (strain KACC10331 / KXO85): ttcA, tRNA-cytidine(32) 2-sulfurtransferase (Q5GUF3; physiological direction left-to-right; by sequence model)
- Xanthomonas oryzae pv. oryzae (strain MAFF 311018): ttcA, tRNA-cytidine(32) 2-sulfurtransferase (Q2NXR3; physiological direction left-to-right; by sequence model)
- Xanthomonas oryzae pv. oryzae (strain PXO99A): ttcA, tRNA-cytidine(32) 2-sulfurtransferase (B2SIG7; physiological direction left-to-right; by sequence model)
- Xylella fastidiosa (strain 9a5c): ttcA, tRNA-cytidine(32) 2-sulfurtransferase (Q9PFT8; physiological direction left-to-right; by sequence model)
- Xylella fastidiosa (strain M12): ttcA, tRNA-cytidine(32) 2-sulfurtransferase (B0U453; physiological direction left-to-right; by sequence model)
- Xylella fastidiosa (strain M23): ttcA, tRNA-cytidine(32) 2-sulfurtransferase (B2I7H1; physiological direction left-to-right; by sequence model)
- Xylella fastidiosa (strain Temecula1 / ATCC 700964): ttcA, tRNA-cytidine(32) 2-sulfurtransferase (Q87B85; physiological direction left-to-right; by sequence model)
- Yersinia enterocolitica serotype O:8 / biotype 1B (strain NCTC 13174 / 8081): ttcA, tRNA-cytidine(32) 2-sulfurtransferase (A1JND8; physiological direction left-to-right; by sequence model)
- Yersinia pestis: ttcA, tRNA-cytidine(32) 2-sulfurtransferase (Q7CIP8; physiological direction left-to-right; by sequence model)
- Yersinia pestis (strain Pestoides F): ttcA, tRNA-cytidine(32) 2-sulfurtransferase (A4TIV5; physiological direction left-to-right; by sequence model)
- Yersinia pestis bv. Antiqua (strain Angola): ttcA, tRNA-cytidine(32) 2-sulfurtransferase (A9R8Q5; physiological direction left-to-right; by sequence model)
- Yersinia pestis bv. Antiqua (strain Antiqua): ttcA, tRNA-cytidine(32) 2-sulfurtransferase (Q1C7C2; physiological direction left-to-right; by sequence model)
- Yersinia pestis bv. Antiqua (strain Nepal516): ttcA, tRNA-cytidine(32) 2-sulfurtransferase (Q1CIQ7; physiological direction left-to-right; by sequence model)
- Yersinia pseudotuberculosis serotype I (strain IP32953): ttcA, tRNA-cytidine(32) 2-sulfurtransferase (Q66A78; physiological direction left-to-right; by sequence model)
- Yersinia pseudotuberculosis serotype IB (strain PB1/+): ttcA, tRNA-cytidine(32) 2-sulfurtransferase (B2K5E0; physiological direction left-to-right; by sequence model)
- Yersinia pseudotuberculosis serotype O:1b (strain IP 31758): ttcA, tRNA-cytidine(32) 2-sulfurtransferase (A7FHP9; physiological direction left-to-right; by sequence model)
- Yersinia pseudotuberculosis serotype O:3 (strain YPIII): ttcA, tRNA-cytidine(32) 2-sulfurtransferase (B1JJU2; physiological direction left-to-right; by sequence model)

Literature: PMID:24914049, PMID:14729701
